(S)-propane-1,2-diol degradation

Organisms with evidence: Roseburia inulinivorans, Salmonella enterica subsp. enterica serovar Typhimurium str. LT2, Rhodococcus jostii RHA1, Mycobacterium tuberculosis H37Rv, Comamonas testosteroni, Escherichia coli str. K-12 substr. MG1655, Saccharomyces cerevisiae S288C
Source: MetaCyc

Steps:
1. (S)-propane-1,2-diol => 1-propanal + H2O (EC 4.2.1.28; PROPANEDIOL-DEHYDRATASE-RXN)
   enzyme: propanediol dehydratase [Roseburia inulinivorans], encoded by RiDD (Q1A666)
   enzyme: propanediol dehydratase [Salmonella enterica], encoded by pduE (STM2042) + pduD (STM2041) + pduC (STM2040); cofactors: K+, adenosylcobalamin; inhibited by glycolaldehyde
2. 1-propanal + coenzyme A + NAD+ <=> propanoyl-CoA + NADH + H+ (EC 1.2.1.87; RXN-12736)
   enzyme: CoA-dependent propionaldehyde dehydrogenase [Salmonella enterica], encoded by pduP (STM2051)
   enzyme: propanal dehydrogenase [Rhodococcus jostii], encoded by hsaG (RHA1_ro04534)
   enzyme: propanal dehydrogenase [Mycobacterium tuberculosis], encoded by hsaG (Rv3535c)
   enzyme: propanal dehydrogenase [Comamonas testosteroni], encoded by tesF (Q83VZ4)
   enzyme: propanal dehydrogenase, gene not recorded (protein acetaldehyde dehydrogenase)
3. propanoyl-CoA + phosphate <=> propanoyl phosphate + coenzyme A (EC 2.3.1.222; PTAALT-RXN)
   enzyme: phosphate propanoyltransferase [Salmonella enterica], encoded by pduL (STM2047)
   enzyme: phosphate propionyltransferase [Escherichia coli], encoded by pta (b2297); located in cytosol
4. propanoyl phosphate + ADP <=> propanoate + ATP (EC 2.7.2.7, 2.7.2.1, 2.7.2.15, 2.7.2.14; PROPKIN-RXN)
   enzyme: propionate kinase [Escherichia coli], encoded by ackA (b2296), tdcD (b3115); located in cytosol
   enzyme: propionate kinase [Salmonella enterica], encoded by pduW (STM2057)
5. 1-propanal + NADH + H+ => propan-1-ol + NAD+ (EC 1.1.1.1; RXN-13198)
   enzyme: propionaldehyde reductase [Saccharomyces cerevisiae], encoded by YLL056C; inhibited by Fe3+, Ni2+, Ca2+, Zn2+, Mn2+, Cu2+
   enzyme: propanal reductase [Salmonella enterica], encoded by pduQ (STM2052); cofactors: Fe2+
   follows step 1

Genes (14): RiDD, pduE, pduD, pduC, pduP, hsaG, tesF, pduL, pta, ackA, tdcD, pduW, YLL056C, pduQ

Identifier: PWY-7013
Synonyms: propylene glycol degradation; L-1,2-propanediol degradation
Pathway class: Alcohol Degradation; Fermentation to Propanoate
Expected taxonomic range: Bacteria
Key reactions: propanediol dehydratase
